EC 3.4.21.5: thrombin (BRENDA) (part 12 of 14)
Reaction: selective cleavage of Arg-/-Gly bonds in fibrinogen to form fibrin and release fibrinopeptides A and B

Subunits:
- Staphylococcus aureus staphylocoagluase activates proenzyme without proteolysis. Staphylocoagulase-enzyme complex forms a dimer that binds fibrinogen with dissociation constant of 8-34 nM; Homo sapiens [Panizzi 2006]
- a three-chain molecular species, 1 * 7300 + 1 * 12000 + 1 * 19500, SDS-PAGE; Bos taurus [Giglio 1976]
- conformational transition from a low activity Na+-free, slow enzyme form to a high activity Na+-bound, fast enzyme form, overview, the Na+-free enzyme is in inactive conformation, Trp215. Arg187, and Arg221 are involved; Homo sapiens [Pineda 2006]
- structure analysis of the mutant enzyme; Homo sapiens [Sekine 2002]
- structure analysis, 2 of several recognition domains are the fibrinogen recognition site or anion binding exosite I formed by a loop of residues Arg67-Ile82, and the heparin binding site or anion binding exosite II localized at the C-terminus of the B-chain, localization and structure of recognition sites and insertion loops within the enzyme molecule, interaction with ligands, receptors and substrates, overview; Homo sapiens [De Cristofaro 2003b]
- structure molecular modeling of mutant DELTAK9 enzyme; Homo sapiens [De Cristofaro 2004]
- x * 33500, high-speed equilibrium sedimentation in guanidine; Homo sapiens [Thompson 1977]
- x * 37000, SDS-PAGE; Homo sapiens [Rock 2007]
- x * 49400, SDS-PAGE, recombinant enzyme containing the 20400 Da Trx tag; Deinagkistrodon acutus [Li 2018]
- x * 72000, enzyme mutant, SDS-PAGE; Homo sapiens [Sekine 2002]
- dimer (1 * 4600, A chain, + 1 * 32000, B chain, reduced alpha-thrombin, SDS-PAGE); Homo sapiens [Fenton 1977]
- dimer (1 * 70000 + 1 * 32000, SDS-PAGE); Homo sapiens [Lanchantin 1973]

Molecular weight:
- 12000 Da (a three-chain molecular species, 1 * 7300 + 1 * 12000 + 1 * 19500, SDS-PAGE); Bos taurus [Giglio 1976]
- 19500 Da (a three-chain molecular species, 1 * 7300 + 1 * 12000 + 1 * 19500, SDS-PAGE); Bos taurus [Giglio 1976]
- 31500-40600 Da (thrombin in 0.21 M NaCl, 0.02 M sodium phosphate, pH 7.2, equilibrium sedimentation); Homo sapiens [Fenton 1977]
- 32000 Da (1 * 4600, A chain, + 1 * 32000, B chain, reduced alpha-thrombin, SDS-PAGE); Homo sapiens [Fenton 1977]
- 32000 Da (1 * 70000 + 1 * 32000, SDS-PAGE); Homo sapiens [Lanchantin 1973]
- 33500 Da (x * 33500, high-speed equilibrium sedimentation in guanidine); Homo sapiens [Thompson 1977]
- 36000 Da (alpha-thrombin, SDS-PAGE); Bos taurus [Zhu 2009a]
- 36000 Da (gel filtration); Homo sapiens [Lange 2000]
- 36500 Da; Homo sapiens [Meh 2001]
- 36500 Da (SDS-PAGE); Homo sapiens [Kovach 2009]
- 36600 Da (equilibrium sedimentation); Homo sapiens [Fenton 1977]
- 37000 Da (SDS-PAGE); Homo sapiens [Yin 2010]
- 37000 Da (about 37000 Da, SDS-PAGE); Homo sapiens [Adjemian 2010]
- 37000 Da (x * 37000, SDS-PAGE); Homo sapiens [Rock 2007]
- 49400 Da (SDS-PAGE, recombinant enzyme containing the 20400 Da Trx tag); Deinagkistrodon acutus [Li 2018]
- 70000 Da (1 * 70000 + 1 * 32000, SDS-PAGE); Homo sapiens [Lanchantin 1973]
- 72000 Da (x * 72000, enzyme mutant, SDS-PAGE); Homo sapiens [Sekine 2002]
- 7300 Da (a three-chain molecular species, 1 * 7300 + 1 * 12000 + 1 * 19500, SDS-PAGE); Bos taurus [Giglio 1976]

pH optimum:
- 7 (assay at); Homo sapiens [Marino 2010]
- 7.4 (assay at); Homo sapiens [Mourao 2001, Isetti 2007, Smadja 2007, Hsu 2011]
- 7.5 (assay at); Homo sapiens [De Cristofaro 2003a, Lange 2000]
- 7.5-8; Deinagkistrodon acutus [Li 2018]
- 7.8 (assay at); Homo sapiens [Lam 2007]
- 8; Homo sapiens [Michaud 2002]
- 8 (assay at); Homo sapiens, Bos taurus [De Cristofaro 2004, Lopez 2003, Backes 2000, Carrell 2006, Nishi 2006, Pineda 2006, Bah 2006, Wu 2011]
- 8.5; Salmo salar [Michaud 2002]
- 8.6 (assay at); Homo sapiens [Stief 2006]

pH range:
- 5.5-9 (pH 5.5: about 60% of maximal activity, pH 9.0: about 60% of maximal activity); Deinagkistrodon acutus [Li 2018]

Temperature optimum:
- 15-25 °C (assay at); Homo sapiens [Bah 2006]
- 22 °C (assay at room temperature); Homo sapiens [Mourao 2001]
- 25 °C (assay at); Homo sapiens [De Cristofaro 2004, Backes 2000, Isetti 2007, Carrell 2006, Pineda 2006, Marino 2010]
- 30 °C; Salmo salar [Michaud 2002]
- 35 °C; Homo sapiens [Michaud 2002]
- 35-40 °C; Deinagkistrodon acutus [Li 2018]
- 37 °C (assay at); Homo sapiens, Bos taurus [Lange 2000, Lopez 2003, Lam 2007, Stief 2006, Nishi 2006, Smadja 2007, Wu 2011, Hsu 2011]

Temperature range:
- 15-50 °C (15°C: about 45% of maximal activity, 50°C: about 50% of maximal activity); Deinagkistrodon acutus [Li 2018]

pH stability:
- 5-10.3 (rapid loss of clotting and esterase activity below pH 5 and above pH 10.3); Homo sapiens [Fenton 1977]

Thermal stability:
- with increasing salt concentrations, the thermal stability of the enzyme activity is improved by group Ia clorides in decreasing order: Na+, K+, Rb+, Cs+. For ionic strength below 3 M the stability is reduced by group IIa chlorides in increasoing order: Mg2+, Sr2+, Ba2+, Ca2+. If the ionic strenght is about 3 M, the stability changes only slightly in LiCl or NaNO3; Homo sapiens [Landis 1981]
- 23 °C (stable for up to 3 days at room temperature); Homo sapiens [Fenton 1977]
- 35 °C (pH 6, loss of activity above); Homo sapiens [Fenton 1977]
- 80 °C (lyophilized enzyme, 8 h, 90% remaining activity); Homo sapiens [Michaud 2002]
- 80 °C (lyophilized purified enzyme, 8 h, 80% remaining activity); Salmo salar [Michaud 2002]

Stability:
- autolytic degradation during sedimentation in neutral salt solution; Homo sapiens [Fenton 1977]
- autolytic degradation of alpha-thrombin to nonclotting beta-thrombins and gamma-thrombins is retarded by increasing concentrations of Li+, Cs+, K+, Rb+ chlorides; Homo sapiens [Landis 1981]

Storage:
- -50°C, 0.75 M NaCl, pH 6, stable for about 1 year; Homo sapiens [Fenton 1977]
- -70°C, stable for at least six months; Homo sapiens [Aizawa 2008]
- 0°C, on ice, 8 h, stable; Salmo salar [Michaud 2002]
- 22°C, at room temperature, several hours, stable, lyophilized stable for several months; Salmo salar [Michaud 2002]
- 4°C, 0.75 M NaCl, pH 6, stable for about 1 week; Homo sapiens [Fenton 1977]

Crystal structure:
- 8 mg/ml purified enzyme in complex with factor XIII(28-37) peptide as a chloromethylketone derivative, hanging drop vapor diffusion method, room temperature, 24% PEG 8000, 200 mM sodium chloride, 50 mM sodium citrate, pH 5.5, 2 weeks for full size crystals, X-ray diffraction structure determination and analysis at 1.6 A; Homo sapiens [Sadasivan 2000]
- about 6 mg/ml alpha-thrombin in ternary complex with hirugen and inhibitor RWJ-51438, in 50 mM phosphate buffer, pH 7.3, room temperature, hanging drop method, equal volume of 0.003 mL of protein complex and reservoir solution, the latter containing 0.1 M sodium cacodylate, pH 6.5, 0.75 M sodium acetate, 0.01% w/v sodium azide, 20% w/v PEG 4000, equilibration against 1 ml reservoir solution, 5 days, X-ray diffraction structure determination and analysis at 1.7 A resolution with 25% glycerol as cryoprotectant; Homo sapiens [Recacha 2000]
- alpha-thrombin complexed with synthetic variegin, hanging drop vapor diffusion method, 0.001 ml of protein solution, containing 20 mg/ml protein, 3 mg/ml variegin inhibitor, 50 mM HEPES, pH 7.5, and 375 mM NaCl, is mixed with 0.001 ml of precipitant solution, containing 100 mM HEPES, pH 7.4, and 20-25% PEG 8000, and equilibrated against 1 ml of the precipitant solution, 4°C, X-ray diffraction structure determination and analysis at 2.4 A resolution, modeling; Homo sapiens [Koh 2011]
- alpha-thrombin is crystallized at 4°C in a complex with sulfated hirudin 53-65, sitting drop vapor diffusion method; Homo sapiens [Lu 2010]
- bound to a heparin fragment of eight monosaccharide units in length; Homo sapiens [Carter 2005]
- crystal growth of enzyme complexed with acyl (alpha-aminoalkyl)phosphonate inhibitor within 1 week, formation of 2 different complexes, pentacoordinated complex I and tetracoordinated complex II, X-ray diffraction structure determination and analysis at 1.4-1.75 A; Homo sapiens [Skordalakes 2001]
- crystal structure of thrombin complexed to a novel series of synthetic inhibitors containing a 5,5'-trans-lactone template; Homo sapiens [Jhoti 1999]
- crystal structures of thrombin in complex with chemically modified thrombin DNA aptamers; Homo sapiens [Dolot 2018]
- crystallographic studies of thrombin with Ac-D-Phe-Pro-boroArg-OH and its Lys, amidine, homolysine, and Orn analogs; Homo sapiens [Weber 1995]
- D120N mutant thrombin slow enzyme form in a self-inhibited conformation, X-ray diffraction structure determination and analysis at 1.87 A resolution; Homo sapiens [Pineda 2006]
- enzyme complex formed with the benzamidine and Arg-based thrombin inhibitors Nalpha-(2-naphthalenesulfonyl)-glycyl-D-3-aminophenyl-alanyl-piperidine, N-alpha-tosyl-(3-amidinophenyl)alanine piperidine and (2R,4R)-4-methyl-1-[Nalpha-(3-methyl-1,2,3,4-tetrahydro-8-quinolinesulfonyl)-L-arginyl]-2-piperidine carboxylic acid; Bos taurus [Brandstetter 1992]
- enzyme complexed with hirugen, 5.5 mg/ml in 24-30% PEG 4000, 0.1 M sodium phosphate, pH 7.3, 20°C, vapour diffusion method, single crystals are soaked overnight in 30% PEG 4000, 0.1 M sodium phosphate, pH 7.3, and 0.5 mg/ml inhibitor, X-ray diffraction structure determination and analysis; Homo sapiens [Dullweber 2001]
- free enzyme mutant R77aA in presence of K+, two molecules in the asymmetric unit, one with the cation site bound to K+ and the other with the site free, X-ray diffraction structure determination and analysis at 1.9 A resolution; Homo sapiens [Carrell 2006]
- gamma thrombin; Homo sapiens [Rydel 1994]
- hanging drop vapor diffusion method, using 100 mM MES, 30% (w/v) polyethylene glycol 400, pH 6.5; Homo sapiens [Gandhi 2009]
- hanging drop vapor diffusion method, using 28% (w/v) PEG 8000 and 100 mM sodium phosphate buffer (pH 7.5); Homo sapiens [Baum 2009]
- hanging drop vapor diffusion method, using either 0.2 M NH4Cl, 20% (w/v) polyethylene glycol 3350, pH 6.3, or 0.2 M NH4Cl, 14% (w/v) polyethylene glycol 3350, pH 4.6, or 0.2 M Na2SO4, 20% (w/v) polyethylene glycol 3350, pH 6.6; Mus musculus [Gandhi 2009]
- mutant D221A/D222K bound with a fragment of hirudin, slight collapse of the 186 and 220 loops into the Na+ bindung site. Crucial role of D221/D187 ion pair in stabilizing the ΒfastΒ form of enzyme; Homo sapiens [Pineda 2004a]
- mutant E217K, shows repositioned E192 and destructed oxyanion hole; Homo sapiens [Carter 2004]
- mutant enzyme N143P is crystallized by the hanging drop vapor diffusion method, using 0.2 M NaNO3 and 20% (w/v) PEG3350; Homo sapiens [Niu 2009]
- mutant W215A/E217A, free and in complex with inhibitor D-Phe-Pro-Arg-chloromethylketone; Homo sapiens [Pineda 2004b]
- Na+-free form, Na+-binding site is in a highly ordered position slightly removed from that seen in the Na+-bound state; Homo sapiens [Johnson 2005]
- prethrombin 2 bound to a fully active fragment of residues 1-325 from Staphylococcus aureus staphylocoagluase. Complex forms dimers; Homo sapiens [Panizzi 2006]
- purified alpha-thrombin complexed with a modified 15-mer thrombin-binding aptamer, sitting drop vapour diffusion method, 8 mg/ml protein in 50 mM potassium phosphate, pH 7.1, and 0.1 M KCl, is mixed in a 1:1 ratio of 0.001 ml each with crystallization solution, containing 20% v/v PEG 20 000, 0.2 M ammonium sulfate, 3% v/v n-propanol, 100 mM sodium acetate, pH 5.8, 20°C, a few days, X-ray diffraction structure determination and analysis at 2.15 A resolution; Homo sapiens [Russo Krauss 2010]
- purified enzyme, hanging drop vapour diffusion metod, 20°C, 0.002 ml of protein in 10 mM Tris-HCl, pH 8.0, and 50 mM NaCl, is mixed with 0.002 ml of reservoir solution containing 0.1 M sodium citrate, pH 5.6, 14-16% w/v PEG 4000, and 20% w/v 2-propanol, and equilibration against 0.1 ml reservoir solution, X-ray diffraction structure determination and analysis at 2.8 A resolution, molecular replacement method; Bos taurus [Iyaguchi 2007]
- purified hirudin-alpha-thrombin in complex with inhibitors RA-1008, RA-1014, aeruginosin 98-B, and aeruginosin 298-A, hanging-drop vapour diffusion method, the protein solution contains 4-5 mg/ml protein, 50 mg/ml hirudin, and 2-3 mM inhibitor and is mixed with reservoir solution containing 22-27% polyethylene glycol 8000 and 0.1 M sodium phosphate buffer, pH 7.5, a few days to microcrystals, macroseeding to obtain laregr crystals, X-ray diffraction structure determination and analysis at 1.85 A resolution, modeling; Homo sapiens [Radau 2007]
- thrombin in complex with fibrinogen gamma' peptide, X-ray diffraction structure determination and analysis at 2.4 A resolution; Homo sapiens [Pineda 2007]
- thrombin in complex with hirudin, hanging drop vapor diffusion method, using 0.05 M sodium phosphate buffer pH 7.3, 28% (w/v) PEG8000; Homo sapiens [Nilsson 2009]
- thrombin mutant S195A in complex with a 30-residue long uncleaved extracellular fragment of protease-activated receptor 1, hanging drop vapor diffusion method, using 0.2 M potassium/sodium tartrate, 20%,(w/v) PEG 3350, at 22°C; Homo sapiens [Gandhi 2010]
- thrombin-suramin complex refined at 2.4 A resolution,. hanging drop vapor diffusion method, using 400 mM NaCl, 20 mM MES pH 6.0, 25% (v/v) tert-butanol, 100 mM Tris pH 8.5; Homo sapiens [Lima 2009]
- wild-type and mutant S195A thrombins in complex with the extracellular fragments of murine protease-activated receptors PAR-3 and PAR-4, X-ray diffraction structure determination and anaylsis at 2.0-3.5 A resolution; Mus musculus [Bah 2007]

Cloning:
- a recombinant enzyme expression vector is constructed and the fused protein is expressed in Escherichia coli; Deinagkistrodon acutus [Li 2018]
- DNA sequence determination of the natural mutant gene; Homo sapiens [Sekine 2002]
- engineering of a prothrombin cDNA coding for a secreted form of prethrombin-2, production in a mammalian expression system using DXB11 cells, a mutant strain of CHO cells in which the dihydrofolate reductase gene has been deleted and an expression vector carrying the dihydrofolate reductase cDNA; Homo sapiens [Russo 1997]
- expressed in Mus musculus; Homo sapiens [Green 2010]
- expression of enzyme mutants in BHK cells; Homo sapiens [Bah 2006]
- expression of wild-type and mutant enzymes in baby hamster kidney cells; Homo sapiens [Prasad 2004]
- expression of wild-type and mutant enzymes in CHO cells; Homo sapiens [De Cristofaro 2004]
- expression of wild-type and mutant enzymes in EA.hy926 cells, co-expression with activated protein C; Homo sapiens [Bae 2007]
- recombinant expression of wild-type and mutant enzymes in baby hamster kidney cells, only mutants W215M and W215T, and also the wild-type enzyme are expressed in Escherichia coli strain BL21(DE3); Homo sapiens [Marino 2010]
- wild type and mutant enzymes are expressed as prethrombin-2 zymogens in baby hamster kidney cells using the pNUT-PL2 expression/purification vector system; Homo sapiens [Qureshi 2009]

Purification:
- alpha-thrombin and beta-thrombin; Bos taurus [Lundblad 1975]
- dysprothrombin Perija; Homo sapiens [Sekine 2002]
- from plasma, to homogeneity; Salmo salar [Michaud 2002]
- large-scale preparation from human plasma. Isolation of prothrombin is followed by activation to thrombin and further purification; Homo sapiens [Aizawa 2008]
- native enzyme from plasma; Homo sapiens [Rock 2007]
- partial; Bos taurus [Giglio 1976]
- recombinant enzyme mutants from BHK cells by anion and cation exchange chromatography to homogeneity; Homo sapiens [Bah 2006]
- recombinant protein; Homo sapiens [Russo 1997]
- recombinant wild-type and mutant enzyme from CHO cells; Homo sapiens [De Cristofaro 2004]
- recombinant wild-type and mutant enzymes to homogeneity; Homo sapiens [Prasad 2004]
- recombinant wild-type enzyme and mutants from baby hamster kidney cells. Recombinant enzyme mutants W215M and W215T, and wild-type enzyme from Escherichia coli including unfolding and refolding of the pelleted enzymes, dialysis, heparin affinity hcromatography; Homo sapiens [Marino 2010]

Renaturation:
- denaturation by urea, 60% reversible at pH 8.0, completely reversible at pH 6.5. Na+-bound form of enzyme is more stable to urea denaturation than Na+-free form by 2 kcal/mol; Homo sapiens [De Filippis 2005]

References:
[Landis 1981] Landis, B.H.; Koehler, K.A.; Fenton II, J.W. Human thrombins. Group IA and IIA salt-dependent properties of alpha-thrombin (1981), J. Biol. Chem., 256, 4604-4610.
[Fenton 1977] Fenton, J.W.; Fasco, M.J.; Stackrow, A.B.; Aronson, D.L.; Young, A.M.; Finlayson, J.S Human thrombins. Production, evaluation, and properties of alpha-thrombin (1977), J. Biol. Chem., 252, 3587-3598.
[Lanchantin 1973] Lanchantin, G.F.; Friedmann, J.A.; Hart, D.W. Two forms of human thrombin. Isolation and characterization (1973), J. Biol. Chem., 248, 5956-5966.
[Lundblad 1975] Lundblad, R.L.; Uhteg, L.C.; Vogel, C.N.; Kingdon, H.S.; Mann, K.G. Preparation and partial characterization of two forms of bovine thrombin (1975), Biochem. Biophys. Res. Commun., 66, 482-489.
[Giglio 1976] Giglio, J.R.; Rossi, A.; Leone, F.A.; Chiericato, G.; Say, J.C. Isolation and characterization of an active three-chain molecular species of bovine thrombin (1976), Biochem. J., 159, 29-33.
[Thompson 1977] Thompson, A.R.; Enfield, D.L.; Ericsson, L.H.; Legaz, M.E.; Fenton II, J.W. Human thrombin: partial primary structure (1977), Arch. Biochem. Biophys., 178, 356-367.
[Brandstetter 1992] Brandstetter, H.; Turk, D.; Hoeffken, H.W.; Grosse, D.; Sturzebecher, J.; Martin, P.D.; Edwards, B.F.; Bode, W. Refined 2.3 A X-ray crystal structure of bovine thrombin complexes formed with the benzamidine and arginine-based thrombin inhibitors NAPAP, 4-TAPAP and MQPA. A starting point for improving antithrombotics (1992), J. Mol. Biol., 226, 1085-1099.
[Jhoti 1999] Jhoti, H.; Cleasby, A.; Reid, S.; Thomas, P.J.; Weir, M.; Wonacott, A. Crystal structures of thombin complexed to a novel series of synthetic inhibitors containing a 5,5-trans lactone template (1999), Biochemistry, 38, 7969-7977.
[Weber 1995] Weber, P.C.; Lee, S.L.; Lewandowski, F.A.; Schadt, M.C.; Chang, C.H.; Kettner, C.A. Kinetic and crystallographic studies of thrombin with Ac-(D)Phe-Pro-boroArg-OH and its lysine, amidine, homolysine, and ornithine analogs (1995), Biochemistry, 34, 3750-3757.
[Rydel 1994] Rydel, T.J.; Yin, M.; Padmanabhan, K.P.; Blankenship, D.T.; Cardin, A.D.; Correa, P.E.; Fenton 2nd, J.W.; Tulinsky, A. Crystallographic structure of human gamma-thrombin (1994), J. Biol. Chem., 269, 22000-22006.
[Russo 1997] Russo, G.; Gast, A.; Schlaeger, E.J.; Angiolillo, A.; Pietropaolo, C. Stable expression and purification of a secreted human recombinant prethrombin-2 and its activation to thrombin (1997), Protein Expr. Purif., 10, 214-225.
[Recacha 2000] Recacha, R.; Costanzo, M.J.; Maryanoff, B.E.; Carson, M.; DeLucas, L.; Chattopadhyay, D. Structure of human alpha-thrombin complexed with RWJ-51438 at 1.7 A: unusual perturbation of the 60A-60I insertion loop (2000), Acta Crystallogr. Sect. D, 56, 1395-1400.
[De Cristofaro 2003a] De Cristofaro, R.; De Filippis, V. Interaction of the 268-282 region of glycoprotein Ibalpha with the heparin-binding site of thrombin inhibits the enzyme activation of factor VIII (2003), Biochem. J., 373, 593-601.
[Lange 2000] Lange, U.; Keilholz, W.; Schaub, G.A.; Landmann, H.; Markwardt, F.; Nowak, G. Biochemical characterization of a thrombin inhibitor from the bloodsucking bug Dipetalogaster maximus (2000), Haemostasis, 29, 204-211.
[Sadasivan 2000] Sadasivan, C.; Yee, V.C. Interaction of the factor XIII activation peptide with alpha-thrombin. Crystal structure of its enzyme-substrate analog complex (2000), J. Biol. Chem., 275, 36942-36948.
[Prasad 2004] Prasad, S.; Cantwell, A.M.; Bush, L.A.; Shih, P.; Xu, H.; Di Cera, E. Residue Asp-189 controls both substrate binding and the monovalent cation specificity of thrombin (2004), J. Biol. Chem., 279, 10103-10108.
[De Cristofaro 2004] De Cristofaro, R.; Akhavan, S.; Altomare, C.; Carotti, A.; Peyvandi, F.; Mannucci, P.M. A natural prothrombin mutant reveals an unexpected influence of A-chain structure on the activity of human alpha-thrombin (2004), J. Biol. Chem., 279, 13035-13043.
[Lopez 2003] Lopez, M.; Mende, K.; Steinmetzer, T.; Nowak, G. Cloning, purification and biochemical characterization of dipetarudin, a new chimeric thrombin inhibitor (2003), J. Chromatogr. B, 786, 73-80.
[Skordalakes 2001] Skordalakes, E.; Dodson, G.G.; Green, D.S.; Goodwin, C.A.; Scully, M.F.; Hudson, H.R.; Kakkar, V.V.; Deadman, J.J. Inhibition of human alpha-thrombin by a phosphonate tripeptide proceeds via a metastable pentacoordinated phosphorus intermediate (2001), J. Mol. Biol., 311, 549-555.
[Dullweber 2001] Dullweber, F.; Stubbs, M.T.; Musil, D.; Sturzebecher, J.; Klebe, G. Factorising ligand affinity: a combined thermodynamic and crystallographic study of trypsin and thrombin inhibition (2001), J. Mol. Biol., 313, 593-614.
[De Cristofaro 2003b] De Cristofaro, R.; De Candia, E. Thrombin domains: structure, function and interaction with platelet receptors (2003), J. Thromb. Thrombolysis, 15, 151-163.
[Backes 2000] Backes, B.J.; Harris, J.L.; Leonetti, F.; Craik, C.S.; Ellman, J.A. Synthesis of positional-scanning libraries of fluorogenic peptide substrates to define the extended substrate specificity of plasmin and thrombin (2000), Nat. Biotechnol., 18, 187-193.
[Meh 2001] Meh, D.A.; Siebenlist, K.R.; Brennan, S.O.; Holyst, T.; Mosesson, M.W. The amino acid sequence in fibrin responsible for high affinity thrombin binding (2001), Thromb. Haemost., 85, 470-474.
[Sekine 2002] Sekine, O.; Sugo, T.; Ebisawa, K.; Umeyama, H.; Iwahana, H.; Ruiz-Saez, A.; de Bosch, N.; Matsudai, M. Substitution of Gly-548 to Ala in the substrate binding pocket of prothrombin Perija leads to the loss of thrombin proteolytic activity (2002), Thromb. Haemost., 87, 282-287.
[Mourao 2001] Mourao, P.A.; Boisson-Vidal, C.; Tapon-Bretaudiere, J.; Drouet, B.; Bros, A.; Fischer, A. Inactivation of thrombin by a fucosylated chondroitin sulfate from echinoderm (2001), Thromb. Res., 102, 167-176.
[Michaud 2002] Michaud, S.E.; Wang, L.Z.; Korde, N.; Bucki, R.; Randhawa, P.K.; Pastore, J.J.; Falet, H.; Hoffmeister, K.; Kuuse, R.; Uibo, R.; Herod, J.; Sawyer, E.; Janmey, P.A. Purification of salmon thrombin and its potential as an alternative to mammalian thrombins in fibrin sealants (2002), Thromb. Res., 107, 245-254.
[De Filippis 2005] De Filippis, V.; De Dea, E.; Lucatello, F.; Frasson, R. Effect of Na+ binding on the conformation, stability and molecular recognition properties of thrombin (2005), Biochem. J., 390, 485-492.
[Johnson 2005] Johnson, D.J.; Adams, T.E.; Li, W.; Huntington, J.A. Crystal structure of wild-type human thrombin in the Na+-free state (2005), Biochem. J., 392, 21-28.
[Pineda 2004a] Pineda, A.O.; Zhang, E.; Guinto, E.R.; Savvides, S.N.; Tulinsky, A.; Di Cera, E. Crystal structure of the thrombin mutant D221A/D222K: the Asp222:Arg187 ion-pair stabilizes the fast form (2004), Biophys. Chem., 112, 253-256.
[Carter 2004] Carter, W.J.; Myles, T.; Gibbs, C.S.; Leung, L.L.; Huntington, J.A. Crystal structure of anticoagulant thrombin variant E217K provides insights into thrombin allostery (2004), J. Biol. Chem., 279, 26387-26394.
[Pineda 2004b] Pineda, A.O.; Chen, Z.W.; Caccia, S.; Cantwell, A.M.; Savvides, S.N.; Waksman, G.; Mathews, F.S.; Di Cera, E. The anticoagulant thrombin mutant W215A/E217A has a collapsed primary specificity pocket (2004), J. Biol. Chem., 279, 39824-39828.
[Carter 2005] Carter, W.J.; Cama, E.; Huntington, J.A. Crystal structure of thrombin bound to heparin (2005), J. Biol. Chem., 280, 2745-2749.
[Panizzi 2006] Panizzi, P.; Friedrich, R.; Fuentes-Prior, P.; Richter, K.; Bock, P.E.; Bode, W. Fibrinogen substrate recognition by staphylocoagulase.(pro)thrombin complexes (2006), J. Biol. Chem., 281, 1179-1187.
[Lam 2007] Lam, J.K.; Chion, C.K.; Zanardelli, S.; Lane, D.A.; Crawley, J.T. Further characterization of ADAMTS-13 inactivation by thrombin (2007), J. Thromb. Haemost., 5, 1010-1018.
[Isetti 2007] Isetti, G.; Maurer, M.C. Employing mutants to study thrombin residues responsible for factor XIII activation peptide recognition: a kinetic study (2007), Biochemistry, 46, 2444-2452.
[Carrell 2006] Carrell, C.J.; Bush, L.A.; Mathews, F.S.; Di Cera, E. High resolution crystal structures of free thrombin in the presence of K(+) reveal the molecular basis of monovalent cation selectivity and an inactive slow form (2006), Biophys. Chem., 121, 177-184.
[Pineda 2007] Pineda, A.O.; Chen, Z.W.; Marino, F.; Mathews, F.S.; Mosesson, M.W.; Di Cera, E. Crystal structure of thrombin in complex with fibrinogen gamma peptide (2007), Biophys. Chem., 125, 556-559.
[Bae 2007] Bae, J.S.; Yang, L.; Manithody, C.; Rezaie, A.R. The ligand occupancy of endothelial protein C receptor switches the protease-activated receptor 1-dependent signaling specificity of thrombin from a permeability-enhancing to a barrier-protective response in endothelial cells (2007), Blood, 110, 3909-3916.
[Stief 2006] Stief, T.W. Specific determination of plasmatic thrombin activity (2006), Clin. Appl. Thromb. Hemost., 12, 324-329.
[Nishi 2006] Nishi, N.; Itoh, A.; Shoji, H.; Miyanaka, H.; Nakamura, T. Galectin-8 and galectin-9 are novel substrates for thrombin (2006), Glycobiology, 16, 15C-20C.
[Pineda 2006] Pineda, A.O.; Chen, Z.W.; Bah, A.; Garvey, L.C.; Mathews, F.S.; Di Cera, E. Crystal structure of thrombin in a self-inhibited conformation (2006), J. Biol. Chem., 281, 32922-32928.
[Bah 2006] Bah, A.; Garvey, L.C.; Ge, J.; Di Cera, E. Rapid kinetics of Na+ binding to thrombin (2006), J. Biol. Chem., 281, 40049-40056.
[Smadja 2007] Smadja, D.M.; Basire, A.; Amelot, A.; Conte, A.; Bieche, I.; Le Bonniec, B.F.; Aiach, M.; Gaussem, P. Thrombin bound to a fibrin clot confers angiogenic and hemostatic properties on endothelial progenitor cells (2007), J. Cell. Mol. Med., 12, 975-986.
[Radau 2007] Radau, G.; Fokkens, J. Design and X-ray crystal structures of human thrombin with synthetic cyanopeptide-analogues (2007), Pharmazie, 62, 83-88.
[Bah 2007] Bah, A.; Chen, Z.; Bush-Pelc, L.A.; Mathews, F.S.; Di Cera, E. Crystal structures of murine thrombin in complex with the extracellular fragments of murine protease-activated receptors PAR3 and PAR4 (2007), Proc. Natl. Acad. Sci. USA, 104, 11603-11608.
[Iyaguchi 2007] Iyaguchi, D.; Yao, M.; Watanabe, N.; Tanaka, I.; Toyota, E. Crystallization and preliminary x-ray studies of the unliganded wild-type bovine thrombin (2007), Protein Pept. Lett., 14, 923-924.
[Rock 2007] Rock, G.; Neurath, D.; Semple, E.; Harvey, M.; Freedman, M. Preparation and characterization of human thrombin for use in a fibrin glue (2007), Transfus. Med., 17, 187-191.
[Aizawa 2008] Aizawa, P.; Winge, S.; Karlsson, G. Large-scale preparation of thrombin from human plasma (2008), Thromb. Res., 122, 560-567.
[Yin 2010] Yin, X.; Wright, J.; Wall, T.; Grammas, P. Brain endothelial cells synthesize neurotoxic thrombin in Alzheimers disease (2010), Am. J. Pathol., 176, 1600-1606.
[Kovach 2009] Kovach, I.M.; Kelley, P.; Eddy, C.; Jordan, F.; Baykal, A. Proton bridging in the interactions of thrombin with small inhibitors (2009), Biochemistry, 48, 7296-7304.
[Qureshi 2009] Qureshi, S.H.; Yang, L.; Manithody, C.; Iakhiaev, A.V.; Rezaie, A.R. Mutagenesis studies toward understanding allostery in thrombin (2009), Biochemistry, 48, 8261-8270.
[Lima 2009] Lima, L.M.; Becker, C.F.; Giesel, G.M.; Marques, A.F.; Cargnelutti, M.T.; de Oliveira Neto, M.; Monteiro, R.Q.; Verli, H.; Polikarpov, I. Structural and thermodynamic analysis of thrombin:suramin interaction in solution and crystal phases (2009), Biochim. Biophys. Acta, 1794, 873-881.
[Green 2010] Green, D.; Karpatkin, S. Role of thrombin as a tumor growth factor (2010), Cell Cycle, 9, 656-661.
[Zhu 2009a] Zhu, H.; Hoppensteadt, D.; Adiguzel, C.; Bick, R.L.; Fareed, J. Comparison of immunogenic potentials of bovine thrombin preparations (2009), Clin. Appl. Thromb. Hemost., 15, 41-49.
[Gandhi 2009] Gandhi, P.S.; Page, M.J.; Chen, Z.; Bush-Pelc, L.; Di Cera, E. Mechanism of the anticoagulant activity of thrombin mutant W215A/E217A (2009), J. Biol. Chem., 284, 24098-24105.
[Niu 2009] Niu, W.; Chen, Z.; Bush-Pelc, L.A.; Bah, A.; Gandhi, P.S.; Di Cera, E. Mutant N143P reveals how Na+ activates thrombin (2009), J. Biol. Chem., 284, 36175-36185.
[Gandhi 2010] Gandhi, P.S.; Chen, Z.; Di Cera, E. Crystal structure of thrombin bound to the uncleaved extracellular fragment of PAR1 (2010), J. Biol. Chem., 285, 15393-15398.
[Nilsson 2009] Nilsson, M.; Haemaelaeinen, M.; Ivarsson, M.; Gottfries, J.; Xue, Y.; Hansson, S.; Isaksson, R.; Fex, T. Compounds binding to the S2-S3 pockets of thrombin (2009), J. Med. Chem., 52, 2708-2715.
[Lu 2010] Lu, T.; Markotan, T.; Ballentine, S.K.; Giardino, E.C.; Spurlino, J.; Crysler, C.S.; Brown, K.; Maryanoff, B.E.; Tomczuk, B.E.; Damiano, B.P.; Shukla, U.; End, D.; Andrade-Gordon, P.; Bone, R.F.; Player, M.R. Discovery and clinical evaluation of 1-{N-[2-(amidinoaminooxy)ethyl]amino}carbonylmethyl-6-methyl-3-[2,2-difluoro-2-phenylethylamino]pyrazinone (RWJ-671818), a thrombin inhibitor with an oxyguanidine P1 motif (2010), J. Med. Chem., 53, 1843-1856.
[Baum 2009] Baum, B.; Muley, L.; Heine, A.; Smolinski, M.; Hangauer, D.; Klebe, G. Think twice: understanding the high potency of bis(phenyl)methane inhibitors of thrombin (2009), J. Mol. Biol., 391, 552-564.
[Adjemian 2010] Adjemian, J.; Anne, A.; Cauet, G.; Demaille, C. Cleavage-sensing redox peptide monolayers for the rapid measurement of the proteolytic activity of trypsin and alpha-thrombin enzymes (2010), Langmuir, 26, 10347-10356.
[Russo Krauss 2010] Russo Krauss, I.; Merlino, A.; Randazzo, A.; Mazzarella, L.; Sica, F. Crystallization and preliminary X-ray analysis of the complex of human alpha-thrombin with a modified thrombin-binding aptamer (2010), Acta Crystallogr. Sect. F, 66, 961-963.
[Wu 2011] Wu, G.; Deng, X.; Li, X.; Wang, X.; Wang, S.; Xu, H. Application of immobilized thrombin for production of S-thanatin expressed in Escherichia coli (2011), Appl. Microbiol. Biotechnol., 92, 85-93.
[Hsu 2011] Hsu, C.L.; Chang, H.T.; Chen, C.T.; Wei, S.C.; Shiang, Y.C.; Huang, C.C. Highly efficient control of thrombin activity by multivalent nanoparticles (2011), Chemistry, 17, 10994-11000.
[Marino 2010] Marino, F.; Pelc, L.A.; Vogt, A.; Gandhi, P.S.; Di Cera, E. Engineering thrombin for selective specificity toward protein C and PAR1 (2010), J. Biol. Chem., 285, 19145-19152.
[Koh 2011] Koh, C.Y.; Kumar, S.; Kazimirova, M.; Nuttall, P.A.; Radhakrishnan, U.P.; Kim, S.; Jagadeeswaran, P.; Imamura, T.; Mizuguchi, J.; Iwanaga, S.; Swaminathan, K.; Kini, R.M. Crystal structure of thrombin in complex with s-variegin: insights of a novel mechanism of inhibition and design of tunable thrombin inhibitors (2011), PLoS ONE, 6, e26367.
[Li 2018] Li, A.; Zhang, C.; Wang, J.; Wang, J.; Jiang, H.; Li, J.; Ma, X.; Zhang, W.; Lu, Y. Cloning, expression, purification and bioactivity evaluation of a thrombin-like enzyme from Deinagkistrodon acutus venom gland library (2018), Biotechnol. Lett., 40, 93-102 .
[Dolot 2018] Dolot, R.; Lam, C.H.; Sierant, M.; Zhao, Q.; Liu, F.W.; Nawrot, B.; Egli, M.; Yang, X. Crystal structures of thrombin in complex with chemically modified thrombin DNA aptamers reveal the origins of enhanced affinity (2018), Nucleic Acids Res., 46, 4819-4830 .